Nanos3 (MGI:MGI:2675387)
GO-CAM causal activity model. Organism: Mus musculus.

Annotated activities:
- Nanos3 acts causally upstream of or within negative regulation of apoptotic signaling pathway [mutant phenotype: PMID 18436203]
- Nanos3 acts causally upstream of or within oogenesis (occurs in gonad) [mutant phenotype: PMID 12947200]
- Nanos3 acts causally upstream of or within spermatogenesis (occurs in gonad) [mutant phenotype: PMID 12947200]